# Human serum albumin (genetical recombination) (JAN)
KEGG drug D05424
Also called: Human serum albumin

Efficacy
- Replenisher (albumin)

Classification
- Anatomical Therapeutic Chemical (ATC) classification > B BLOOD AND BLOOD FORMING ORGANS > B05 BLOOD SUBSTITUTES AND PERFUSION SOLUTIONS > B05A BLOOD AND RELATED PRODUCTS > B05AA Blood substitutes and plasma protein fractions > B05AA01 Albumin
- Therapeutic category of drugs in Japan > 6  Agents against pathologic organisms and parasites > 63  Biological preparations > 634  Human blood preparations > 6343  Plasma preparations
- New drug approvals in Japan [br08318.html] > Drugs with new active ingredients

Comment
- See Albumin
- Therapeutic category: 6343
- ATC code: B05AA01
- Chemical structure group: DG00179
- Product (DG00179): D02792<US> D05424<JP>

Cross-references
- PubChem: 17398299
- » Japanese version   » Back
